BET (cpd00540) in ModelSEED biochemistry

formula C5H11NO2, charge 0, mass 117.0; SMILES C[N+](C)(C)CC(=O)[O-]; InChIKey KWIUHFFTVRNATP-UHFFFAOYSA-N

Synonyms: (trimethylammonio)acetate; (trimethylammoniumyl)acetate; 1-carboxy-N,N,N-trimethylmethanaminium inner salt; 2-N,N,N-trimethylammonio acetate; N,N,N-trimethylglycine; Betaine; Glycine betaine; N,N,N-Trimethylglycine

KEGG C00719; MetaCyc BETAINE; ChEBI 17750; BiGG glyb

Formed in:
- H2O + NAD + Betaine aldehyde => NADH + 2 H+ + BET (rxn01867, EC 1.2.1.8)
- H2O + NADP + Betaine aldehyde => NADPH + 2 H+ + BET (rxn01868, EC 1.2.1.8)
- H2O + FAD + Betaine aldehyde <=> H+ + BET + FADH2 (rxn01869, EC 1.1.99.1)
- H2O [inside] + ATP [inside] + BET [outside] => ADP [inside] + Phosphate [inside] + H+ [inside] + BET [inside] (rxn05181, EC 3.A.1.12.-)
- H+ [outside] + BET [outside] <=> H+ [inside] + BET [inside] (rxn05579, EC 2.A.1.6.-)
- Acetylphosphate + (CH3)3N + trdox <=> Phosphate + BET + trdrd (rxn07209, EC 1.21.4.4)
- BET [inside] <=> BET [outside] (rxn08639)
- H2O + Acetylphosphate + (CH3)3N + trdox <=> Phosphate + H+ + BET + trdrd (rxn11678, EC 1.21.4.4)
- H2O + O2 + Betaine aldehyde => H2O2 + H+ + BET (rxn11743, EC 1.1.3.17)
- H2O + 2 O2 + Choline => 2 H2O2 + H+ + BET (rxn11744, EC 1.1.3.17)
- H2O + Pyrroloquinoline-quinone + Betaine aldehyde => H+ + BET + PQQH2 (rxn11931, EC 1.1.99.1)
- H+ [outside] + BET [third compartment] <=> H+ [inside] + BET [inside] (rxn12375)
- H2O + Acetylphosphate + (CH3)3N + Ox-Thioredoxin <=> Phosphate + H+ + BET + Red-Thioredoxin (rxn17220, EC 1.21.4.4)
- 2 S-Adenosyl-L-methionine + Sarcosine <=> 2 S-Adenosyl-homocysteine + 2 H+ + BET (rxn23649, EC 2.1.1.157)
- 3 S-Adenosyl-L-methionine + Glycine <=> 3 S-Adenosyl-homocysteine + 3 H+ + BET (rxn23650, EC 2.1.1.162)
- 3 H2O + trimethylaminoacetone => CO2 + 9 H+ + BET (rxn24121)
- H+ [outside] + BET [inside] <=> H+ [inside] + BET [outside] (rxn41466)
- Betaine aldehyde hydrate + ETR-Quinones <=> H+ + BET + ETR-Quinols (rxn44824)
- H2O + 2 NAD + O2 + trimethylaminoacetone => 2 NADH + CO2 + 3 H+ + BET (rxn45329)
- H2O + Acetylphosphate + (CH3)3N + trdox <=> Phosphate + H+ + BET + thioredoxin-dithiol (rxn48714)
- H2O2 + Formaldehyde + Dimethylglycine => H2O + O2 + BET (rxn52143)
- H2O + N,N,N-trimethylglycyl-CoA => CoA + H+ + BET (rxn52146)
- O2 + [(1R)-1-hydroxy-2-(trimethylamino)ethyl]phosphonate => Phosphate + 2 H+ + BET (rxn55418)
- Cl- [outside] + BET [outside] + 2 Na+ [outside] <=> Cl- [inside] + BET [inside] + 2 Na+ [inside] (rxn56982)
- Betaine aldehyde hydrate [inside] + ETR-Quinones [outside] <=> H+ [inside] + BET [inside] + ETR-Quinols [outside] (rxn58537)
Consumed in:
- Homocysteine + BET => L-Methionine + Dimethylglycine (rxn02028, EC 2.1.1.5)
- S-Adenosyl-homocysteine + H+ + BET => S-Adenosyl-L-methionine + Dimethylglycine (rxn05011, EC 2.1.1.-, 2.1.1.157)
- 3 H+ + BET + 2 e- <=> Betaine aldehyde hydrate (rxn46779)
- NADH + O2 + H+ + BET => H2O + NAD + Glyoxalate + (CH3)3N (rxn54482)
- H+ + BET + Co(I)-[glycine betaine-specific corrinoid protein] <=> Dimethylglycine + methyl-Co(III)-[glycine betaine-specific corrinoid protein] (rxn55994)
- NADH + O2 + H+ + BET => H2O + NAD + Formaldehyde + Dimethylglycine (rxn57041)
- H+ + BET + a [Co(I) glycine betaine-specific corrinoid protein] <=> Dimethylglycine + a [methyl-Co(III) glycine betaine-specific corrinoid protein] (rxn58149)
- 3 H+ [inside] + BET [inside] + 2 e- [outside] <=> Betaine aldehyde hydrate [inside] (rxn59232)